Protein: Kif11 (kinesin family member 11)
Species: Rattus norvegicus
Database: PhosphoSitePlus regulatory sites
Protein type: Microtubule-binding; Motor
UniProt: F1MAB8

Modified sites with a known effect (1):
- T926 phosphorylation: LDIPTGMtPERKNYL | domain Microtub_bind | function: molecular association, regulation | process: cytoskeletal reorganization | protein binding: TUBB3 (induced) | note: association with tyrosinated microtubules | PMID 25355946
